STAT3: innate immunity interactions
Curated in InnateDB. Organism: Homo sapiens.

APEX1 interacts with STAT3 (physical association). coimmunoprecipitation, epithelial cell, pancreatic ductal carcinoma cell, PMID 15735682; affinity chromatography technology, PMID 15735682
Acetylation reaction involving EP300 and STAT3 (acetylation; EP300 as enzyme, STAT3 as enzyme target). acetylation reaction, PMID 15649887
BCKDK interacts with STAT3 (physical association). pull down, epithelial cell, embryonic kidney cell line, PMID 21988832; affinity chromatography technology, PMID 21988832
BCL2 interacts with STAT3 (physical association; BCL2 dna). chromatin immunoprecipitation assay, glioblastoma cell line, PMID 15805299
BICD1 interacts with STAT3 (physical association). pull down, epithelial cell, embryonic kidney cell line, PMID 21988832; affinity chromatography technology, PMID 21988832
BLK interacts with STAT3 (physical association). two hybrid, PMID 25416956
BMX interacts with STAT3 (physical association). affinity chromatography technology, PMID 10688651; two hybrid, PMID 25416956
CAPN1 interacts with STAT3 (physical association). pull down, epithelial cell, embryonic kidney cell line, PMID 21988832; affinity chromatography technology, PMID 21988832
CCR2 interacts with STAT3 (physical association). coimmunoprecipitation, kidney cell line, PMID 11350939
CORO1A interacts with STAT3 (physical association). pull down, epithelial cell, embryonic kidney cell line, PMID 21988832; affinity chromatography technology, PMID 21988832
Complex of 18 interactors (physical association). anti tag coimmunoprecipitation, epithelial cell, embryonic kidney cell line, PMID 21903422
Complex of 3 interactors (physical association). coimmunoprecipitation, T cell, PMID 15870198
Complex of 3 interactors (physical association). coimmunoprecipitation, epithelial cell, cervical cancer cell line, PMID 14963038
Complex of 3 interactors (physical association). coimmunoprecipitation, kidney, PMID 16382134
Complex of 3 interactors (physical association). electrophoretic mobility supershift assay, epithelial cell of lung, lung adenocarcinoma cell line, PMID 11882993
Complex of 3 interactors (physical association; FOS dna). electrophoretic mobility supershift assay, myoblast, acute myeloid leukemia cell line, PMID 9389691
Complex of 3 interactors (physical association; NOS2 dna). chromatin immunoprecipitation assay, epithelial cell, breast adenocarcinoma cell line, PMID 15950906
Complex of 3 interactors (physical interaction). coimmunoprecipitation, kidney, PMID 16382134
Complex of 4 interactors (physical association). chromatin immunoprecipitation assays, T cell, T-cell lymphoma cell, PMID 15870198
Complex of 4 interactors (physical association). coimmunoprecipitation, epithelial cell, epidermis, PMID 14963038
DAPK3 physically interacts with STAT3 (physical interaction). coimmunoprecipitation, B-lymphoblastoid cell line, PMID 16219639
ECH1 interacts with STAT3 (physical association). pull down, epithelial cell, embryonic kidney cell line, PMID 21988832; affinity chromatography technology, PMID 21988832
EGFR physically interacts with STAT3 (physical interaction). coimmunoprecipitation, keratinocyte, esophageal epithelium, PMID 15284024; affinity chromatography technology, epithelial cell, epidermis, PMID 12873986; his pull down, epithelial cell, epidermis, PMID 12873986; unspecified method, PMID 12873986; coimmunoprecipitation, PMID 15950906
EGR1 interacts with STAT3 (physical association; STAT3 dna). chromatin immunoprecipitation array, monocyte, peripheral blood, PMID 19374776
FGG physically interacts with STAT3 (physical interaction; FGG dna). chromatin immunoprecipitation assays, liver cancer cell, PMID 17911113
FLT1 physically interacts with STAT3 (physical interaction). coimmunoprecipitation, B cell, peripheral blood mononuclear cell, PMID 15703780
FOS interacts with STAT3 (physical association; FOS dna). unspecified method, PMID 9507017; unspecified method, PMID 9694725; chromatin immunoprecipitation assay, epithelial cell, breast adenocarcinoma cell line, PMID 15950906; electrophoretic mobility supershift assay, glioblastoma cell line, PMID 15805299
GNL3 interacts with STAT3 (physical association). pull down, epithelial cell, embryonic kidney cell line, PMID 21988832; affinity chromatography technology, PMID 21988832
HIF1A interacts with STAT3 (physical association). coimmunoprecipitation, epithelial cell, pancreatic ductal carcinoma cell, PMID 15735682; affinity chromatography technology, PMID 18985005; affinity chromatography technology, PMID 15735682
ICAM1 interacts with STAT3 (transcriptional regulation; ICAM1 dna). electrophoretic mobility supershift assay, fibroblast, kidney, PMID 7592760
ICAM1 physically interacts with STAT3 (physical interaction; ICAM1 dna). electrophoretic mobility supershift assay, fibroblast, kidney, PMID 7592760
IFITM3 interacts with STAT3 (physical association; IFITM3 dna). chromatin immunoprecipitation assays, epithelial cell, adrenocortical carcinoma cell, PMID 17182572
IFNAR1 physically interacts with STAT3 (physical interaction). gst pull down, lymphoblast, Burkitt lymphoma cell line, PMID 8626489
IFNG interacts with STAT3 (physical association; IFNG dna). chromatin immunoprecipitation assays, T cell, peripheral blood mononuclear cell, PMID 15522880; unspecified method, PMID 12759422
IL13 interacts with STAT3 (physical association; IL13 dna). chromatin immunoprecipitation assay, B cell, peripheral blood, PMID 21398617
IL21 interacts with STAT3 (physical association; IL21 dna). unspecified method, PMID 15178704; coimmunoprecipitation, T cell, PMID 15178704
IL4 interacts with STAT3 (physical association; IL4 dna). chromatin immunoprecipitation assay, B cell, peripheral blood, PMID 21398617
IL5 interacts with STAT3 (physical association; IL5 dna). chromatin immunoprecipitation assay, B cell, peripheral blood, PMID 21398617
IL7R interacts with STAT3 (physical association). anti bait coimmunoprecipitation, CD4-positive helper T cell, PMID 20167604
INSR physically interacts with STAT3 (physical interaction). coimmunoprecipitation, kidney, PMID 16382134
IRF1 interacts with STAT3 (physical association). affinity chromatography technology, neck squamous cell carcinoma cell line, PMID 17918184; unspecified method, PMID 9373245; chromatin immunoprecipitation assays, epithelial cell, adrenocortical carcinoma cell, PMID 17182572
IRF1 physically interacts with STAT3 (physical interaction). electrophoretic mobility supershift assay, epithelial cell of lung, alveolar cell type II, PMID 14578356
JAK2 physically interacts with STAT3 (physical interaction). coimmunoprecipitation, keratinocyte, esophageal epithelium, PMID 15284024
JAK3 physically interacts with STAT3 (physical interaction). coimmunoprecipitation, myofibroblast cell, lung, PMID 12207328
KDR physically interacts with STAT3 (physical interaction). coimmunoprecipitation, B cell, peripheral blood mononuclear cell, PMID 15703780
MAPK1 physically interacts with STAT3 (physical interaction). coimmunoprecipitation, erythroleukemia cell line, PMID 15979846
MIR29A interacts with STAT3 (transcriptional regulation). enzymatic study, monocyte, peripheral blood, PMID 26535690
MORC4 interacts with STAT3 (physical association). pull down, epithelial cell, embryonic kidney cell line, PMID 21988832; affinity chromatography technology, PMID 21988832
MRPS31 interacts with STAT3 (physical association). pull down, epithelial cell, embryonic kidney cell line, PMID 21988832; affinity chromatography technology, PMID 21988832
MTOR interacts with STAT3 (physical association). coimmunoprecipitation, T cell, peripheral blood mononuclear cell, PMID 15522880; affinity chromatography technology, PMID 15522880; affinity chromatography technology, PMID 23329839
NOS2 interacts with STAT3 (physical association; NOS2 dna). chromatin immunoprecipitation assay, epithelial cell, breast adenocarcinoma cell line, PMID 15950906; affinity chromatography technology, epithelial cell, epidermis, PMID 15950906; electrophoretic mobility supershift assay, epithelial cell, epidermis, PMID 15950906
NR4A1 interacts with STAT3 (physical association). coimmunoprecipitation, epithelial cell, embryonic kidney cell line, PMID 21988832; affinity chromatography technology, PMID 21988832
OGDHL interacts with STAT3 (physical association). pull down, epithelial cell, embryonic kidney cell line, PMID 21988832; affinity chromatography technology, PMID 21988832
PBX1 interacts with STAT3 (physical association). chromatin immunoprecipitation assay, epithelial cell, ovary adenocarcinoma cell line, PMID 27590741
PIAS3 physically interacts with STAT3 (physical interaction). coimmunoprecipitation, liver cancer cell, PMID 9388184; two hybrid, PMID 21988832
PIN1 physically interacts with STAT3 (physical interaction). coimmunoprecipitation, epithelial cell, cervical cancer cell line, PMID 17563747
PTN interacts with STAT3 (transcriptional regulation; PTN dna). chromatin immunoprecipitation assays, monocyte, peripheral blood, PMID 19917672
PTPN6 physically interacts with STAT3 (physical interaction). chromatin immunoprecipitation assays, T cell, T-cell lymphoma cell, PMID 15870198
Phosphorylation of STAT3 by MTOR (phosphorylation reaction; MTOR as enzyme, STAT3 as enzyme target). in-gel kinase assay, kidney cell line, PMID 10660304
RPS9 interacts with STAT3 (physical association). coimmunoprecipitation, epithelial cell, embryonic kidney cell line, PMID 21988832; affinity chromatography technology, PMID 21988832
SOCS7 physically interacts with STAT3 (physical interaction). two hybrid, PMID 15677474; anti tag coimmunoprecipitation, kidney cell line, PMID 15677474
SRI interacts with STAT3 (physical association). pull down, epithelial cell, embryonic kidney cell line, PMID 21988832; affinity chromatography technology, PMID 21988832
STAT3 interacts with CCND1 (physical association; CCND1 dna). chromatin immunoprecipitation assay, epithelial cell, breast adenocarcinoma cell line, PMID 15950906; chromatin immunoprecipitation assay, glioblastoma cell line, PMID 15805299
STAT3 interacts with CD46 (transcriptional regulation; CD46 dna). electrophoretic mobility supershift assay, epithelial cell, prostate cancer cell line, PMID 17699108; chromatin immunoprecipitation assays, epithelial cell, prostate cancer cell line, PMID 17699108
STAT3 interacts with CDKN1A (physical association; CDKN1A dna). unspecified method, PMID 9694869; chromatin immunoprecipitation assay, B cell, peripheral blood lymphocyte, PMID 25733697
STAT3 interacts with EGFR (physical association). coimmunoprecipitation, keratinocyte, keratinocyte cell line, PMID 15950906; affinity chromatography technology, PMID 15485908; affinity chromatography technology, PMID 10358079; affinity chromatography technology, PMID 21573184; affinity chromatography technology, PMID 15950906; affinity chromatography technology, PMID 9756944; affinity chromatography technology, PMID 15284024; anti bait coimmunoprecipitation, PMID 24135280; ubiquitin reconstruction, PMID 24658140; proximity ligation assay, PMID 25241761; affinity chromatography technology, PMID 23956138
STAT3 interacts with ENTPD1 (physical association; ENTPD1 dna). chromatin immunoprecipitation assay, dendritic cell, spleen, PMID 23995234
STAT3 interacts with EP300 (physical association). coimmunoprecipitation, epithelial cell, pancreatic ductal carcinoma cell, PMID 15735682; affinity chromatography technology, PMID 15653507; affinity chromatography technology, PMID 11923478; affinity chromatography technology, PMID 10205054; affinity chromatography technology, PMID 22116549; affinity chromatography technology, PMID 15735682
STAT3 interacts with FSCN1 (physical association; FSCN1 dna). chromatin immunoprecipitation assay, gastric adenocarcinoma cell line, PMID 24527098
STAT3 interacts with IFI16 (physical association; IFI16 dna). chromatin immunoprecipitation assays, epithelial cell, adrenocortical carcinoma cell, PMID 17182572
STAT3 interacts with IL10 (physical association; IL10 dna). unspecified method, PMID 12817009; chromatin immunoprecipitation assay, epithelial cell, colorectal adenocarcinoma cell line, PMID 21257710; chromatin immunoprecipitation assay, B cell, peripheral blood, PMID 21398617
STAT3 interacts with IL1B (physical association; IL1B dna). chromatin immunoprecipitation assays, monocyte, peripheral blood, PMID 17386941
STAT3 interacts with IRF9 (physical association). chromatin immunoprecipitation assays, epithelial cell, adrenocortical carcinoma cell, PMID 17182572
STAT3 interacts with LPL (physical association; LPL dna). chromatin immunoprecipitation assay, B cell, multiple myeloma cell line, PMID 25733697
STAT3 interacts with MCL1 (physical association; MCL1 dna). chromatin immunoprecipitation assay, glioblastoma cell line, PMID 15805299
STAT3 interacts with MICA (physical association; MICA dna). chromatin immunoprecipitation assay, epithelial cell, colorectal adenocarcinoma cell line, PMID 21257710; chromatin immunoprecipitation assay, B cell, multiple myeloma cell line, PMID 23686482
STAT3 interacts with MICB (physical association; MICB dna). chromatin immunoprecipitation assay, epithelial cell, colorectal adenocarcinoma cell line, PMID 21257710
STAT3 interacts with MIR21 (physical association; MIR21 dna). chromatin immunoprecipitation assay, myeloma cell line, PMID 17496199
STAT3 interacts with MYC (physical association; MYC dna). unspecified method, PMID 11756159; chromatin immunoprecipitation assay, B cell, peripheral blood lymphocyte, PMID 25733697
STAT3 interacts with NFKB2 (physical association). coimmunoprecipitation, epithelial cell, prostate cancer cell line, PMID 16651533
STAT3 interacts with REG1A (physical association; REG1A dna). unspecified method, PMID 18024479; electrophoretic mobility supershift assay, colonic adenocarcinoma cell line, PMID 20065946
STAT3 interacts with RNLS (physical association; RNLS dna). chromatin immunoprecipitation assay, epithelial cell, embryonic kidney cell line, PMID 25295465
STAT3 interacts with ROR1 (physical association; ROR1 dna). chromatin immunoprecipitation assay, B cell, peripheral blood lymphocyte, PMID 25733697
STAT3 interacts with Rgs2 (physical association). anti tag coimmunoprecipitation, epithelial cell, embryonic kidney cell line, PMID 22120521
STAT3 interacts with SOCS3 (physical association; SOCS3 dna). chromatin immunoprecipitation assay, epithelial cell, colorectal adenocarcinoma cell line, PMID 27801948
STAT3 interacts with STAT4 (physical association). coimmunoprecipitation, T cell, peripheral blood stem cell, PMID 15522880
STAT3 interacts with STK11 (physical association; STK11 dna). chromatin immunoprecipitation assay, epithelial cell, breast adenocarcinoma cell line, PMID 24913037
STAT3 interacts with SULT2A1 (physical association). pull down, epithelial cell, embryonic kidney cell line, PMID 21988832; affinity chromatography technology, PMID 21988832
STAT3 interacts with VEGFA (transcriptional regulation; VEGFA dna). chromatin immunoprecipitation assays, epithelial cell, pancreatic ductal carcinoma cell, PMID 15735682
STAT3 interacts with VEGFC (physical association; VEGFC dna). chromatin immunoprecipitation assay, B cell, peripheral blood lymphocyte, PMID 25733697
STAT3 interacts with VIM (transcriptional regulation; VIM dna). electrophoretic mobility supershift assay, epithelial cell, breast adenocarcinoma cell line, PMID 14712222
STAT3 physically associates with STAT3 (physical association). chromatin immunoprecipitation assay, B cell, peripheral blood lymphocyte, PMID 25733697
STAT3 physically interacts with AGT (physical interaction; AGT dna). affinity chromatography technology, liver cancer cell, PMID 11222715
STAT3 physically interacts with BTK (physical interaction). coimmunoprecipitation, pre-B cell, pre-B leukemia cell line, PMID 17367410
STAT3 physically interacts with Ctr9 (physical interaction). anti tag coimmunoprecipitation, liver cancer cell, PMID 17911113
STAT3 physically interacts with Elp2 (physical interaction). gst pull down, liver cancer cell, PMID 10954736
STAT3 physically interacts with GNB2L1 (physical interaction). coimmunoprecipitation, kidney, PMID 16382134; gst pull down, PMID 16382134
STAT3 physically interacts with GTF2I (physical interaction). gst pull down, fibroblast, kidney, PMID 9584171; pull down, PMID 9584171
STAT3 physically interacts with IRAK1 (physical interaction). coimmunoprecipitation, mononuclear cell, peripheral blood mononuclear cell, PMID 15465816
STAT3 physically interacts with JAK1 (physical interaction). coimmunoprecipitation, keratinocyte, esophageal epithelium, PMID 15284024; pull down, PMID 11751884
STAT3 physically interacts with MAPK8 (physical interaction). coimmunoprecipitation, erythroleukemia cell line, PMID 15979846; enzymatic study, PMID 10521505
STAT3 physically interacts with PRKCG (physical interaction). coimmunoprecipitation, epithelial cell, liver cancer cell, PMID 11335711
STAT3 physically interacts with PTMA (physical interaction). affinity chromatography technology, B cell, Burkitt lymphoma cell line, PMID 15242774; two hybrid, PMID 15242774; anti tag coimmunoprecipitation, fibroblast, kidney, PMID 15242774; coimmunoprecipitation, B cell, Burkitt lymphoma cell line, PMID 15242774
STAT3 physically interacts with STAT1 (physical interaction). coimmunoprecipitation, keratinocyte, esophageal epithelium, PMID 15284024
STAT5A physically interacts with STAT3 (physical interaction). coimmunoprecipitation, T cell, peripheral blood mononuclear cell, PMID 9398404
STAT5B physically interacts with STAT3 (physical interaction). coimmunoprecipitation, T cell, peripheral blood mononuclear cell, PMID 9398404
TRIM28 interacts with STAT3 (physical association). anti bait coimmunoprecipitation, epithelial cell, liver cancer cell, PMID 18037959; affinity chromatography technology, PMID 18037959